EC 4.2.3.61: 5-epiaristolochene synthase (BRENDA)
Reaction: (2E,6E)-farnesyl diphosphate = (+)-5-epiaristolochene + diphosphate
Class: Lyases > Carbon-oxygen lyases > Acting on phosphates
Synonyms: 5EAT, EAS, EAS12, EAS3, EAS34, EAS37, EAS4, g110, TEAS
MetaCyc pathways: capsidiol biosynthesis

Protein:
- Nicotiana tabacum, Capsicum annuum [O'Maille 2006, Faraldos 2010, Back 1994, Brodelius 2002, Lee 2004]
- EAS3 (Q40577); Nicotiana tabacum [Rising 2000, Starks 1997, Diaz 2011]
- Q7X9A3; Nicotiana tabacum [Wu 2005]
- Q84LF0, EAS (Q84LF1), Q84LF2 (Q84LF0: isoform 5-epi-aristolochene synthase 37; EAS (Q84LF1): isoform 5-epi-aristolochene synthase 34; Q84LF2: isoform 5-epi-aristolochene synthase 34); Nicotiana attenuata [Bohlmann 2002]

Substrates and products:
- (2E,6E)-farnesyl diphosphate -> (+)-5-epiaristolochene + diphosphate; Nicotiana tabacum [Faraldos 2010, Brodelius 2002, Diaz 2011]
- (2E,6E)-farnesyl diphosphate -> (+)-5-epiaristolochene + diphosphate (product: (+)-5-epiaristolochene constitutes about 85% of hyxdrocarbon products); Nicotiana tabacum [Back 1994]
- (2E,6E)-farnesyl diphosphate -> (+)-5-epiaristolochene + diphosphate (product: about 79% of hydrocarbon product, plus about 6% of (-)-4-epi-eremophilene, 3.6% of (+)-germacrene A and 22 hydrocarbons contributing about 12% of TEAS sesquiterpene products. The pathway to the by-products starts with a 1,6 cyclization of the (Z,E)-farnesyl cation, followed by a 1,2 hydride shift leading to a syn-6,10 ring closure which generates an acoradilyl cation. Elimination of a proton from either C12 or C13 of the isopropylidene tail of the acoradilyl cation readily explains the formation of ?-acoradiene. Alternatively, a 2,11 ring closure followed by elimination of a proton at C2 is the likely pathway to (-)-alpha-cedrene. A 3,11 ring closure of the acoradilyl cation is the most common event, based on the relative abundance of isomerization products observed, and is followed by Wagner-Meerwein rearrangement and proton elimination from C15 to produce isoprezizaene, the dominant (Z,E)-farnesyl cation-derived product); Nicotiana tabacum [O'Maille 2006]
- (2E,6E)-farnesyl diphosphate -> (+)-5-epiaristolochene + diphosphate (product: single major sesquiterpene product); Nicotiana attenuata [Bohlmann 2002]
- (2E,6E)-farnesyl diphosphate -> (+)-5-epiaristolochene + diphosphate (reaction proceeds via geracrene A as an intermediate. Proton donation by residue Y520 is responsible for the activation of germacrene A to a eudesmane cation); Nicotiana tabacum [Rising 2000]
- (2E,6E)-farnesyl diphosphate -> 5-epi-aristolochene + diphosphate; Nicotiana tabacum [Wu 2005]
- (2E,6Z)-6-fluorofarnesyl diphosphate -> (-)-1-fluorogermacrene A (the fluoro substitution at the C6 position of farnesyl diphosphate has negligible effects on enzyme binding, substrate orientation, diphosphate ionization, and the initial 1,10 ring closure catalyzed by TEAS; product: sole product, 58% yield); Nicotiana tabacum [Faraldos 2010]

Metals and ions:
- Mg2+ presence of 2 Mg2+ ions; Nicotiana tabacum [Starks 1997]

KM:
- 0.0016 mM for (2E,6E)-farnesyl diphosphate (fusion construct epiaristolochene synthase/farnesyl diphosphate synthase, pH 8.0, 30°C); Nicotiana tabacum [Brodelius 2002]
- 0.0017 mM for (2E,6E)-farnesyl diphosphate (wild-type, pH 8.0, 30°C); Nicotiana tabacum [Brodelius 2002]
- 0.0023 mM for (2E,6E)-farnesyl diphosphate (wild-type, pH 7.5, 30°C); Nicotiana tabacum [Rising 2000]
- 0.0026 mM for (2E,6E)-farnesyl diphosphate (fusion construct farnesyl diphosphate synthase/epiaristolochene synthase, pH 8.0, 30°C); Nicotiana tabacum [Brodelius 2002]
- 0.0081 mM for (2E,6E)-farnesyl diphosphate (mutant Y520F, pH 7.5, 30°C); Nicotiana tabacum [Rising 2000]
- 0.0084 mM for (2E,6E)-farnesyl diphosphate (pH 7.0, 22°C); Nicotiana tabacum [Faraldos 2010]
- 0.014 mM for (2E,6E)-farnesyl diphosphate (pH 7.5, 22°C); Nicotiana tabacum [Faraldos 2010]
- 0.0197 mM for (2E,6Z)-6-fluorofarnesyl diphosphate (pH 7.0, 22°C); Nicotiana tabacum [Faraldos 2010]

kcat:
- 0.005 s-1 for (2E,6E)-farnesyl diphosphate (mutant Y520F, pH 7.5, 30°C); Nicotiana tabacum [Rising 2000]
- 0.042 s-1 for (2E,6E)-farnesyl diphosphate (pH 7.0, 22°C); Nicotiana tabacum [Faraldos 2010]
- 0.048 s-1 for (2E,6E)-farnesyl diphosphate (wild-type, pH 7.5, 30°C); Nicotiana tabacum [Rising 2000]
- 0.095 s-1 for (2E,6E)-farnesyl diphosphate (pH 7.5, 22°C); Nicotiana tabacum [Faraldos 2010]
- 0.11 s-1 for (2E,6Z)-6-fluorofarnesyl diphosphate (pH 7.0, 22°C); Nicotiana tabacum [Faraldos 2010]

kcat/KM:
- 5 mM-1 s-1 for (2E,6E)-farnesyl diphosphate (pH 7.0, 22°C); Nicotiana tabacum [Faraldos 2010]
- 5.6 mM-1 s-1 for (2E,6Z)-6-fluorofarnesyl diphosphate (pH 7.0, 22°C); Nicotiana tabacum [Faraldos 2010]
- 6.7 mM-1 s-1 for (2E,6E)-farnesyl diphosphate (pH 7.5, 22°C); Nicotiana tabacum [Faraldos 2010]

Expression:
- up-regulated (accumulation of transcripts can be induced in shoots by feeding of the tobacco hornworm, Manduca sexta); Nicotiana attenuata [Bohlmann 2002]

Source tissue:
- no constitutive expression of EAS and capsidiol accumulation in shoots of rosette plants, but accumulation of transcripts can be induced in shoots by feeding of the tobacco hornworm, Manduca sexta; Nicotiana attenuata [Bohlmann 2002]
- root (constitutive expression); Nicotiana attenuata [Bohlmann 2002]

Variants:
- construction of fusion proteins with farnesyl diphosphate synthase FPPS from Artemisia annua. The fusion enzymes produce epi-aristolochene from isopentenyl diphosphate through a coupled reaction. The Km values of FPPS and eAS for isopentenyl diphosphate and farnesyl diphosphate, respectively, are essentially the same for the single and fused enzymes. The bifunctional enzymes show a more efficient conversion of isopentenyl diphosphate to epi-aristolochene than the corresponding amount of single enzymes; Nicotiana tabacum [Brodelius 2002]
- engineering of a thermostable mutant by SCADS algorithm to suggest mutations based on side-chain interactions consistent with the nearby protein backbone, neighboring sidechains, and the local environment, and by replacement of solvent-exposed hydrophobic residues and the addition of salt bridges on the surface of the mutant enzyme. Contrary to wild-type, mutant is still active to 65°C but produces additional sesquiterpene products; Nicotiana tabacum [Diaz 2011]
- heterologous expression of EAS in transgenic rice does not interfere with the activities of endogenous squalene synthase or farnesyl diphosphatase. The induction of EAS enzyme activity is accompanied by an increase in EAS mRNA when challenged by the elicitor. The EAS ectopic expression in transgenic rice plants results in the synthesis of 5-epi-aristolochene in vivo upon elicitor treatment; Capsicum annuum [Lee 2004]
- Y520F (3% of wild-type catalytic efficiency, reaction prooduct is germacrene A); Nicotiana tabacum [Rising 2000]

Temperature range:
- 40 °C (wild-type, no activity above); Nicotiana tabacum [Diaz 2011]
- 65 °C (thermostable mutant, active up to); Nicotiana tabacum [Diaz 2011]

Thermal stability:
- 38 °C (wild-type, denaturation); Nicotiana tabacum [Diaz 2011]
- 83 °C (thermostable mutant, denaturation); Nicotiana tabacum [Diaz 2011]

Crystal structure:
- to 2.2-2.8 A resolution, of TEAS alone and in complexes with two different substrate analogs. TEAS consists entirely of alpha-helices and short connecting loops and turns, and is organized into two structural domains. Two Mg2+ ions are coordinated on opposite sides of the entrance to the active site pocket, and constitute a diphosphate binding site. Asp301 coordinates a Mg2+ in the native TEAS structure, and the side chain carboxyl of Glu379 provides a longer range interaction. Asp305 provides an additional coordination bond in the enzyme with substrate analogs bound. Asp301 and Asp305 are part of a -DDXXD- sequence. Asp301 directly contacts Mg2+, whereas Asp302 demonstrates no direct metal coordination. The side chains of Asp444, Thr448, Glu452, and one water molecule the second coordinate Mg2+. In the native TEAS structure, the A-C and J-K loops and the residues NH2-terminal of residue 36 are disordered; Nicotiana tabacum [Starks 1997]

Cloning:
- expression in Escherichia coli; Nicotiana tabacum [Back 1994, Brodelius 2002, Starks 1997]
- expression in Oryza sativa; Capsicum annuum [Lee 2004]
- expression in Petunia hybrida infiltrated with Agrobacterium tumefaciens harboring the enzyme gene; Nicotiana tabacum [Wu 2005]

Purification:
- recombinant protein; Nicotiana tabacum [Wu 2005]

Application:
- analysis (method for the recovery of full-length cDNAs from predicted terpene synthase genes containing introns. The approach utilizes Agrobacterium-mediated transient expression coupled with a reverse transcription-polydeoxyribonucleotide chain reaction assay to facilitate expression cloning of processed transcripts. Subsequent expression of intronless cDNAs in a suitable prokaryotic host provides for direct functional testing of the encoded gene product); Nicotiana tabacum [Wu 2005]
- synthesis (construction of fusion proteins with farnesyl diphosphate synthase FPPS from Artemisia annua. The fusion enzymes produce epi-aristolochene from isopentenyl diphosphate through a coupled reaction. The Km values of FPPS and eAS for isopentenyl diphosphate and farnesyl diphosphate, respectively, are essentially the same for the single and fused enzymes. The bifunctional enzymes show a more efficient conversion of isopentenyl diphosphate to epi-aristolochene than the corresponding amount of single enzymes); Nicotiana tabacum [Brodelius 2002]
- synthesis (expression system in Escherichia coli, highest expression level after 3 h induction with low concentration of IPTG and incubation at 27°C. Epiaristolochene synthase protein constitutes up to 35% of total Escherichia coli proteins); Nicotiana tabacum [Back 1994]

Names used:
- 5EAT; Nicotiana tabacum [Diaz 2011]
- EAS; Nicotiana tabacum [Brodelius 2002]
- EAS12; Nicotiana attenuata [Bohlmann 2002]
- EAS3; Nicotiana tabacum [Rising 2000]
- EAS34; Nicotiana attenuata [Bohlmann 2002]
- EAS37; Nicotiana attenuata [Bohlmann 2002]
- EAS4; Nicotiana tabacum [Rising 2000]
- g110; Nicotiana tabacum [Wu 2005]
- TEAS; Nicotiana tabacum [O'Maille 2006]

References:
[O'Maille 2006] O'Maille, P.E.; Chappell, J.; Noel, J.P. Biosynthetic potential of sesquiterpene synthase: alternative product of tobacco 5-epi-aristolochene synthase (2006), Arch. Biochem. Biophys., 448, 73-82.
[Wu 2005] Wu, S.; Schoenbeck, M.A.; Greenhagen, B.T.; Takahashi, S.; Lee, S.; Coates, R.M.; Chappell, J. Surrogate splicing for functional analysis of sesquiterpene synthase genes (2005), Plant Physiol., 138, 1322-1333.
[Faraldos 2010] Faraldos, J.A.; OMaille, P.E.; Dellas, N.; Noel, J.P.; Coates, R.M. Bisabolyl-derived sesquiterpenes from tobacco 5-epi-aristolochene synthase-catalyzed cyclization of (2Z,6E)-farnesyl diphosphate (2010), J. Am. Chem. Soc., 132, 4281-4289.
[Back 1994] Back, K.; Yin, S.; Chappell, J. Expression of a plant sesquiterpene cyclase gene in Escherichia coli (1994), Arch. Biochem. Biophys., 315, 527-532.
[Brodelius 2002] Brodelius, M.; Lundgren, A.; Mercke, P.; Brodelius, P. Fusion of farnesyldiphosphate synthase and epi-aristolochene synthase, a sesquiterpene cyclase involved in capsidiol biosynthesis in Nicotiana tabacum (2002), Eur. J. Biochem., 269, 3570-3577.
[Rising 2000] Rising, K.; Starks, C.; Noel, J.; Chappell, J. Demonstration of germacrene A as an intermediate in 5-epi-aristolochene synthase catalysis (2000), J. Am. Chem. Soc., 122, 1861-1866.
[Bohlmann 2002] Bohlmann, J.; Stauber, E.; Krock, B.; Oldham, N.; Gershenzon, J.; Baldwin, I. Gene expression of 5-epi-aristolochene synthase and formation of capsidiol in roots of Nicotiana attenuata and N. sylvestris (2002), Phytochemistry, 60, 109-116.
[Lee 2004] Lee, H.; Lee, D.; Ha, S.; Jang, S.; Lee, I.; Ryu, S.; Back, K. The characterization of transgenic rice plants expressing a pepper 5-epi aristolochene synthase, the first committed step enzyme for capsidiol synthesis in isoprenoid pathway (2004), Plant Sci., 166, 881-887.
[Starks 1997] Starks, C.; Back, K.; Chappell, J.; Noel, J. Structural basis for cyclic terpene biosynthesis by tobacco 5-epi-aristolochene synthase (1997), Science, 277, 1815-1820.
[Diaz 2011] Diaz, J.E.; Lin, C.S.; Kunishiro, K.; Feld, B.K.; Avrantinis, S.K.; Bronson, J.; Greaves, J.; Saven, J.G.; Weiss, G.A. Computational design and selections for an engineered, thermostable terpene synthase (2011), Protein Sci., 20, 1597-1606.